SynGO synapse annotation of Hcn1
GO-CAM causal activity model. Organism: Mus musculus.
Rationale: Fig.5: "HCN1 channels inhibit mEPSC frequency by limiting T-type Ca2+ channel activity" [Fig.6: "Co-localisation of HCN1 and CaV3.2 subunits on EC synaptic terminals"] Fig.7: "Hyperpolarization enhances pre-synaptic T-type Ca2+ channel activation" - regulation of presynaptic membrane potiential literal: "The significant findings of this study are that functional HCN1 channels are present on glutamatergic synaptic terminals synapsing onto EC layer III neurons where they reduce spontaneous and evoked neurotransmitter release. These effects are at least partly due to altered availability of low-threshold, voltage-gated T-type Ca2+ channel. In support, electron microscopy showed that HCN1 and CaV3.2 subunits co-exist on EC pre-synaptic terminals...Remarkably, our results suggest that the presence of pre-synaptic HCN channels depolarizes the RMP, thereby restricting Ca2+ entry via pre-synaptic T-type Ca2+ channel activity and preventing glutamate release (Figs 44 -7). This suggests that pre-synaptic HCN channels may provide an additional regulatory mechanism for controlling synaptic release at these synapses.". Experimental description: " HCN146 and CaV3.242 heterozygote breeding pairs were used to generate HCN1 null (HCN1-/-), CaV3.2 null (CaV3.2-/-) and wildtype littermates as described in Huang et al. (2009)4. All electrophysiological experiments involving transgenic mice were done blindly. "

Annotated activities:
1. intracellularly cAMP-activated cation channel activity, enabled by Hcn1 [knockout, patch-clamp recording, pharmacological assay: PMID 21358644]
   occurs in: glutamatergic synapse (part of hippocampal formation) [PMID 21358644]

Gene products: Hcn1